Overactivation, NMDARs leads to Increased, Intracellular Calcium overload
Key event relationship 361, AOP-Wiki
Upstream event: Overactivation, NMDARs
Downstream event: Increased, Intracellular Calcium overload

Taxa (evidence): zebrafish (low), rat (high), mouse (high)
Life stages: All life stages (high)
Sex: Unspecific (high)

Part of:
- Binding of agonists to ionotropic glutamate receptors in adult brain causes excitotoxicity that mediates neuronal cell death, contributing to learning and memory impairment. (AOP 48)
- Acetylcholinesterase Inhibition Leading to Neurodegeneration (AOP 281)
- Calcium overload in dopaminergic neurons of the substantia nigra leading to parkinsonian motor deficits (AOP 464)
- Binding of chemicals to ionotropic glutamate receptors leads to impairment of learning and memory via loss of drebrin from dendritic spines of neurons (AOP 475)

Description:
The NMDA receptor is distinct from the other glutamate receptors in two ways: first, it is both ligand-gated and voltage-dependent; second, it requires co-activation by two ligands: glutamate and either glycine or D-serine. Following membrane depolarization, the co-agonists, L-glutamate and glycine must bind to their respective sites on the receptor to open the channel. On activation, the NMDA receptor allows the influx of extracellular calcium ions into the postsynaptic neuron and neurotransmission occurs (reviewed in Higley and Sabatini, 2012). Calcium flux through NMDA receptors is also thought to be critical in synaptic plasticity, a cellular mechanism for learning and memory. Indeed, NMDA receptor–dependent synaptic potentiation (LTP) and depression (LTD) are two forms of activity-dependent long-term changes in synaptic efficacy that are believed to represent cellular correlates of learning and memory processes. The best characterized form of NMDA receptor-dependent LTP and LTD occurs between CA3 and CA1 pyramidal neurons of the hippocampus (Luscher and Malenka, 2012). It is now well established that modest activation of NMDARs leads to modest increases in postsynaptic calcium, triggering LTD, whereas much stronger activation of NMDARs leading to much larger increases in postsynaptic calcium are required to trigger LTP (Luscher and Malenka, 2012). The high-frequency stimulation causes a strong temporal summation of the excitatory postsynaptic potentials, and depolarization of the postsynaptic cell is sufficient to relieve the Mg2+ block of the NMDAR and allow a large amount of calcium to enter into the post-synaptic cells.

Evidence collection:
As it pertains to AOP 281, evidence was collected in multiple ways: literature searches of external databases, review of related KEs and KERS in the AOPWiki, and consultation with experts. Extensive literature searches were conducted in Scopus, Pubmed, and Google Scholar using keywords applicable to each KE, with an initial focus on zebrafish data to then focusing on rat data. Related KEs and KERs in the AOPWiki were also reviewed for relevant evidence and their sources. The “snowball method” was used to find additional articles, i.e., relevant citations within an article were obtained if they provided additional evidence. EndNote reference managing software was used to store results from the literature searches and when possible, a pdf of the manuscript was attached to each record. Papers were reviewed and categorized by whether they contained data to support one or more parts of the AOP. An Excel spreadsheet was used to record reviewed papers and any information worth noting.

Biological plausibility:
There is structural and functional mechanistic understanding supporting this relationship between NMDAR overactivation and increased intracellular calcium.
The relationship between the upstream and downstream key event is plausible as the expression of the functional NMDA receptors is commonly carried out or assessed by Ca2+ imaging method. Calcium imaging techniques have been extensively utilized in the literature to investigate the potential interactions between NMDA-evoked Ca2+ influx and NMDA receptor activation. Approximately 15% of the current through NMDA receptors is mediated by Ca2+ under physiological conditions (Higley and Sabatini, 2012).
It has been shown that less than five and, occasionally, only a single NMDA receptor opens under physiological conditions, causing a total Ca2+ influx of about 6000 ions into a spine head reaching a concentration of ∼10 µm (Higley and Sabatini, 2012). However, the majority of the ions are rapidly eliminated by binding to Ca2+ proteins, reaching ∼1 µM of free Ca2+ concentration (Higley and Sabatini, 2012).
It has been shown that in rat primary forebrain cultures the intracellular Ca2+ increases after activation of the NMDA receptor through administration of NMDA but this increase in Ca2+ is blocked when the cells are cultured under Ca2+ free conditions, demonstrating that the NMDA-evoked increase in intracellular Ca2+ derives from extracellular and not intracellular sources (Liu et al., 2013).
Indirect mechanism of domoic acid (DA) induced overactivation of NMDARs that result in Ca2+ overload: depolarization of the pre-synaptic cell activates the release of endogenous Ca2+ which mobilizes vesicles containing GLU to the membrane surface. Glutamate (GLU) is then released into the synaptic cleft by exocytosis where it is able to interact with cell surface receptors. Exogenous DA can interact within the synaptic cleft with each of the three ionotropic receptor subtypes including the kainate, AMPA, and NMDA receptors on cell membranes. Activation of the kainate and AMPA receptors results in release of Ca2+ via coupled ion channels, into the post-synaptic cell. DA is also able to bind to NMDA receptors that are linked to both Ca2+ and NA/K+ ion channels and results in a cellular influx of both Na+ and Ca2+. Unlike GLU, DA induces prolonged receptor activation causing a constant influx of cations into the cell and the appropriate chemical cues for desensitization are blocked. The excess intracellular Ca2+ causes disruption of cellular function, cell swelling and ultimately cell death (Lefebvre and Robertson,2010).
Glufosinate (GLF) is the methylphosphinate analog of glutamate that directly can activate NMDARs (Lantz et al., 2014, Matsumura et al., 2001, Faro et al., 2013) (as described in KE: NMDARs, Binding of agonist). It is well established in the existing literature that activation of NMDARs leads to the intra-cellular Ca2+ overload and based on this assumption it can be suggested that an exposure to GLF leads to increased intra-cellular calcium levels.

Empirical evidence:
Include consideration of temporal concordance here
Domoic acid (DomA)
- Treatment of mouse cerebellar granule neurons (CGNs) with 1 or 10 µM DomA causes increase of intracellular Ca2+ by approximately 5 or 8 fold compared to controls, respectively (Giordano et al., 2006). Interestingly, when the cells are exposed simultaneously to DomA and the NMDA receptor antagonist MK-801, the Ca2+ levels measured are close to control levels, indicating that the Ca2+ elevation evoked by DomA involves activation of NMDA receptors (Giordano et al., 2006).
- The same research group has performed a time course study by applying a high and a low DomA concentration and using CGNs from Gclm (+/+) and Gclm (−/−) mice lacking glutathione (Giordano et al., 2007). The low DomA dose (0.1μM) causes a small and delayed increase in intracellular Ca2+ concentration with a full recovery by 20 min. When the experiment is performed in the absence of extracellular calcium, this increase of intracellular Ca2+ levels in the presence of DomA is abolished, indicating that this change in homeostasis of Ca2+ is due to ion entry from outside the cell. However, this recording of intracellular Ca2+ is antagonised only by NBQX (AMPA receptor antagonist), but not by MK-801 (NMDA receptor antagonist). On the other hand, the higher DomA concentration (10μM) causes a rapid and robust increase in intracellular Ca2+, which lasts even after 25 min. This effect is antagonized by both NBQX and MK-801, suggesting that not only AMPA but also NMDA receptors are involved in Ca2+ elevation evoked by DomA at high doses (Giordano et al., 2007).
- In an earlier study, the time course and concentration dependence of the increase in intracellular Ca2+ stimulated by DomA has been examined in 10-13 day-in-culture CGNs (Berman et al., 2002). DomA produces a rapid and concentration-dependent increase in intracellular Ca2+, showing the maximal increase at 10 μM DomA (Berman et al., 2002). At this concentration, fluo-3 fluorescence that is used to measure Ca2+ elevates rapidly during the first 40 s of exposure, increases more slowly before peaking at 3.5 min, after which the signal diminishes steadily over the 30 min course of the experiment to 55% of peak values. The EC50 for DomA-induced increase in intracellular Ca2+ is 0.61 μM. In the same study, the NMDA receptor antagonist MK-801 significantly reduced both peak and final plateau of intracellular Ca2+ by 30 and 70%, respectively (Berman et al., 2002).
- These three studies (Giordano et al., 2006; 2007; Berman et al., 2002) do not provide a simultaneous measurement of NMDA receptor activation by DomA and intracellular Ca2+ levels. However, they do provide indirect evidence of NMDA receptor activation involvement in increased intracellular Ca2+ concentrations induced by DomA as they have used known antagonists of the NMDA receptors that reverses the situation in both KEs (blocking upstream KE will block downstream KE).
- In an in vivo study it was indirectly shown that the microinjection to adult male Sprague Dawley rats of 10 μM DomA increased intracellular Ca2+ levels. A significant upregulation of phosphorylated calcium-calmodulin-dependent kinase II (CaMKII) and phosphorylated cAMP response element binding protein (CREB) levels was recorded, possibly due to increased intracellular Ca2+ levels induced by DomA (Qiu and Currás-Collazo, 2006).
In CGNs, the co-treatment with 10 µM DomA and the kainate/AMPA receptor antagonist NBQX maintains Ca2+ levels near to control levels, suggesting that the Ca2+ elevation evoked by DomA is mediated by the activation of both AMPA/kainate and of NMDA receptors (Giordano et al., 2006).
The voltage-sensitive Ca2+ channel (VSCC) blocker nifedipine (5 μM) and NBQX (10 μM), a competitive AMPA/kainate receptor antagonist reduces the peak and final intracellular Ca2+ concentration in CGNs (Berman et al., 2002), strengthening the view that the increase of Ca2+ influx is not only mediated by NMDA receptors but also by AMPA/kainate receptors and VSCCs.
Table 1: Summary of available data describing responses of intracellular calcium to NMDA receptor activation. DA, DomA = Domoic Acid. Glu = Glutamate. NMDA = N-methyl-D-aspartate. The following are NMDA receptor (NMDAR) antagonists: D-AP5 = D-2-amino-5-phosphonopentanoate. MK-801 = Dizocilpine.
Stressor | Experimental Model | Tested concentrations | Exposure route | Exposure duration | Overactivation of NMDAR (KE up) (measurements, quantitative if available) | Increased intracelllular Ca 2+ levels (KE down) (measurements, quantitative if available) | References | Temporal Relationship | Dose-response relationship | Incidence | Comments
DomA | Mouse cerebellar granule neurons (CGNs) from Gclm (+/+) and Gclm (−/−) mice | 0.01 to 10 µM | | Time course (15 to 120 min) | | 5 and 8 fold increase of [Ca2+]i compared to controls. | Giordano et al., 2006 | | | | The cells were exposed simultaneously to DA and the NMDA receptor antagonist MK-801 and the Ca2+ levels were found to be close to control levels, indicating that the Ca2+ elevation evoked by DA involves activation of NMDA receptors.
DomA | CGNs from Gclm (+/+) and Gclm (−/−) mice | 0.01 to 10 µM | | Time course (0 to 25 min) | | 0.1μM domoic acid caused a small and delayed increase (4 fold) in [Ca2+]i, with a full recovery by 20 min.In contrast, the higher concentration of domoic acid (10μM) caused a rapid and robust increase (8 fold) in [Ca2+]i, which was still elevated after 25 min. 0.1μM DA increases [Ca2+]M by about 3 fold, with a delay of about 15 min. In contrast, no changes in [Ca2+]M were observed following 10μM of DA. | Giordano et al., 2007 | | | | At the low concentration (0.1μM), the recording of intracellular Ca2+ was antagonized only by NBQX (AMPA receptor antagonist), but not by MK-801 (NMDA receptor antagonist). On the other hand, the higher DA concentration (10μM) caused a rapid and robust increase in intracellular Ca2+ . This effect was antagonized by both NBQX and MK-801, suggesting the importance of NMDA receptors in Ca2+ elevation evoked by DA but only at high doses
DomA | 10-13 DIV CGNs obtained from 8-day-old Sprague–Dawley rats | 0.1 to 30 µM | | Time course (0 to 45 min) | | EC50 for DA-induced increase in intracellular Ca2+ was 0.61 μM | Berman et al., 2002 | | | | The NMDA receptor antagonist MK-801 significantly reduced both peak and final plateau of intracellular Ca2+ by 30 and 70%, respectively
DomA | Adult male Sprague Dawley rats | 10 µM | Brain microinjection | | | Increased phosphorylated CaMKII and phosphorylated CREB levels | Qiu and Currás-Collazo, 2006 | | | |
Glutamate, NMDA | Mouse cortical astrocytes | Glutamate: 100 µM NMDA: 20 µM | | Brief (1s application) | | Increased intracellular Ca2+ measured through Fluo-3 Flourescence | Palygin et al., 2011 | | | | Provides time-series data of intracellular calcium measured through fluoresence given an application of Glu, NMDA, or Glu + D-AP5 in mouse cortical astrocytes. Cells were additionally exposed to D-AP5, an NMDA antagonist, and showed reduced fluorscence changes. (added by DS for AOP 281)
Glutamate | Cultured rat hippocampal neurons | 500 µM | | Time course (0 to 45 minutes) | | Increased intracellular Ca2+ measured through Fura-2 Flourescence | Michaels and Rothman, 1990 | | | | Provides time-series data of intracellular calcium measured through fluoresence, as well as directly providing calculated intracellular calcium concentrations in response to high concentrations of applied Glu, both alone and with antagonists. (added by DS for AOP 281)
NMDA, Glutamate | Neocortical neurons of Swiss-Webster mice | Glutamate: 300 µM NMDA: 300 µM | | Time course (0 to 20 minutes) and (0 to 2 minutes) | | Increased intracellular Ca2+ measured through Fura-2/AM, Fura-2/K+, Fura-2/dextran, BTC | Hyrc et al., 1997 | | | | Provides time-series data of intracellular calcium measured through a variety of fluorsence calcium indicators given an application of the selective agonist NMDA. (added by DS for AOP 281)
Glutamate | Computational model (CA1 pyramidal neuron) | | | | | Models the concentration of Ca2+ in spine(s) of neuron | Hu et al., 2018 | | | | Developed a computational model of a glutamatergic spine which models intracellular calcium dynamics and sources of calcium influx including activation of NMDA receptors. (added by DS for AOP 281)
Glufosinate (GLF)
There are no data showing that an exposure to GLF causes an increase in intra-cellular calcium. Such assumption can be proposed based on a fact that GLF directly activates NMDR as described in the MIE and other relevant KEs of this AOP.

Uncertainties and inconsistencies:
A case of a 59-yr-old woman who ingested a herbicide containing glufosinate was suffering from severe intoxication, however, she did not develop convulsions, which experimentally occurs in rats treated with GLF (Koyama et al., 1994) and is described in other human cases (Watanabe and Sano 1998).

Quantitative understanding:
Is it known how much change in the first event is needed to impact the second? Are there known modulators of the response-response relationships? Are there models or extrapolation approaches that help describe those relationships?
The experiments describing semi-quantitative effects for these KERs are described in the table above.

Taxonomic applicability:
NMDARs have been shown to regulate calcium ion flow in a variety of species including zebrafish and rats (Horzmann and Freeman, 2016, el Nasr et al., 1990).

References:
Berman FW, LePage KT, Murray TF., Domoic acid neurotoxicity in cultured cerebellar granule neurons is controlled preferentially by the NMDA receptor Ca(2+) influx pathway. Brain Res., 2002, 924: 20-29.
el Nasr, M. S., Peruche, B., Roβberg, C., Mennel, H.-D. & Krieglstein, J. 1990. Neuroprotective effect of memantine demonstrated in vivo and in vitro. European Journal of Pharmacology, 185, 19-24. DOI: https://doi.org/10.1016/0014-2999(90)90206-L.
Faro LR, Ferreira Nunes BV, Alfonso M, Ferreira VM, Durán R., Role of glutamate receptors and nitric oxide on the effects of glufosinate ammonium, an organophosphate pesticide, on in vivo dopamine release in rat striatum. Toxicology., 2013, Sep 15, 311: 154-61.
Giordano G, White CC, McConnachie LA, Fernandez C, Kavanagh TJ, Costa LG., Neurotoxicity of domoic Acid in cerebellar granule neurons in a genetic model of glutathione deficiency. Mol Pharmacol. 2006., 70: 2116-2126.
Giordano G, White CC, Mohar I, Kavanagh TJ, Costa LG., Glutathione levels modulate domoic acid-induced apoptosis in mouse cerebellar granule cells. Toxicol Sci., 2007, 100: 433-444.
Higley MJ, Sabatini BL., Calcium signalling in dendritic spines. Cold Spring Harb Perspect Biol., 2012, 4: a005686.
Horzmann, K. A. & Freeman, J. L. 2016. Zebrafish get connected: investigating neurotransmission targets and alterations in chemical toxicity. Toxics, 4.
Hu, E., Mergenthal, A., Bingham, C. S., Song, D., Bouteiller, J. M. & Berger, T. W. 2018. A Glutamatergic Spine Model to Enable Multi-Scale Modeling of Nonlinear Calcium Dynamics. Front Comput Neurosci, 12, 58. DOI: 10.3389/fncom.2018.00058.
Hyrc, K., Handran, S. D., Rothman, S. M. & Goldberg, M. P. 1997. Ionized intracellular calcium concentration predicts excitotoxic neuronal death: observations with low-affinity fluorescent calcium indicators. J Neurosci, 17, 6669-77. DOI: 10.1523/jneurosci.17-17-06669.1997.
Koyama K, Andou Y, Saruki K, Matsuo H., Delayed and severe toxicities of a herbicide containing glufosinate and a surfactant. Vet Hum Toxicol., 1994, 36: 17-8.
Lantz Stephen R , Cina M. Mack , Kathleen Wallace, Ellen F. Key , Timothy J. Shafer , John E. Casida., Glufosinate binds N-methyl-D aspartate receptors and increases neuronal network activity in vitro. NeuroToxicology, 2014, 45: 38–47.
Lefebvre KA, Robertson A. Domoic acid and human exposure risks: a review. Toxicon. 2010 Aug 15;56(2):218-30.
Liu F, Patterson TA, Sadovova N, Zhang X, Liu S, Zou X, Hanig JP, Paule MG, Slikker W Jr, Wang C., Ketamine-induced neuronal damage and altered N-methyl-D-aspartate receptor function in rat primary forebrain culture. Toxicol Sci., 2013, 131: 548-557.
Luscher C. and Robert C. Malenka. NMDA Receptor-Dependent Long-Term Potentiation and Long-Term Depression (LTP/LTD). Cold Spring Harb Perspect Biol., 2012;4:a005710.
Matsumura N, Takeuchi C, Hishikawa K, Fujii T, Nakaki T., Glufosinate ammonium induces convulsion through N-methyl-D-aspartate receptors in mice. Neurosci Lett., 2001, 304(1-2): 123-5.
Michaels, R. L. and Rothman, S. M. 1990. Glutamate neurotoxicity in vitro: antagonist pharmacology and intracellular calcium concentrations. J Neurosci, 10, 283-92. DOI: 10.1523/jneurosci.10-01-00283.1990.
Palygin, O., Lalo, U. & Pankratov, Y. 2011. Distinct pharmacological and functional properties of NMDA receptors in mouse cortical astrocytes. British Journal of Pharmacology, 163, 1755-1766. DOI: 10.1111/j.1476-5381.2011.01374.x.
Qiu S, Currás-Collazo MC., Histopathological and molecular changes produced by hippocampal microinjection of domoic acid. Neurotoxicol Teratol., 2006, 28: 354-362.
Watanabe T, Sano T., Neurological effects of glufosinate poisoning with a brief review. Hum Exp Toxicol. 1998, 17: 35-9.